HisR - Clostridia-3
Clostridia-3, RegPrecise 3

Biological process: Histidine biosynthesis
Effector: Histidine
Regulator family: TrpR
Regulator type: Transcription factor
Regulation mode: repressor
Genomes: Dorea formicigenerans ATCC 27755 (9 genes); Dorea longicatena DSM 13814 (10 genes); Clostridium scindens ATCC 35704 (9 genes); Ruminococcus gnavus ATCC 29149 (9 genes); Clostridium bolteae ATCC BAA-613 (10 genes); Ruminococcus lactaris ATCC 29176 (9 genes); Bryantella formatexigens DSM 14469 (3 genes); Bacteroides pectinophilus ATCC 43243 (1 genes); Clostridium nexile DSM 1787 (9 genes); Eubacterium rectale ATCC 33656 (9 genes); Eubacterium eligens ATCC 27750 (8 genes); Roseburia intestinalis L1-82 (3 genes); Blautia hansenii DSM 20583 (4 genes); Clostridiales bacterium 1_7_47_FAA (10 genes)
Most common sites: AAATTTACTGTGTTAAAATG, CGATTTAGCGTGGTAAAGTA, TATGGTAGCACGCTAAAGTG, GAATTTAGTGTGTTAAAATG, GATTTTAGTGTGATAAAGTA, CATGGTAGCACACTAAAGTA

Regulated gene orthologs, most conserved first:
- hisZ (Histidine ABC transporter, ATP-binding protein): 14 of 14 genomes (DORFOR_00660, DORLON_00746, CLOSCI_00782, RUMGNA_02473, CLOBOL_01670, RUMLAC_01339, BRYFOR_02963, BACPEC_00055, CLONEX_03077, EUBREC_2003, EUBELI_01396, ROSINTL182_03943, BLAHAN_01243, Cbac1_010100026804)
- hisR (Predicted histidine repressor, TrpR family): 12 of 14 genomes (DORFOR_03026, DORLON_01427, CLOSCI_02856, RUMGNA_03779, CLOBOL_07128, RUMLAC_00772, CLONEX_00021, EUBREC_1393, EUBELI_01562, ROSINTL182_04526, BLAHAN_01640, Cbac1_010100017829)
- hisG (ATP phosphoribosyltransferase catalytic subunit (EC 2.4.2.17)): 12 of 14 genomes (DORFOR_01585, DORLON_00475, CLOSCI_00468, RUMGNA_02472, CLOBOL_03938, RUMLAC_00417, BRYFOR_02964, CLONEX_02878, EUBREC_1686, EUBELI_01023, ROSINTL182_03944, Cbac1_010100026809)
- hisX (Histidine ABC transporter, histidine-binding protein (TC 3.A.1)): 11 of 14 genomes (DORFOR_00662, DORLON_00748, CLOSCI_00784, RUMGNA_00302, CLOBOL_01668, RUMLAC_01337, CLONEX_03079, EUBREC_2005, EUBELI_01397, BLAHAN_01245, Cbac1_010100022442)
- hisD (Histidinol dehydrogenase (EC 1.1.1.23)): 11 of 14 genomes (DORFOR_01584, DORLON_00476, CLOSCI_00469, RUMGNA_02471, CLOBOL_03937, RUMLAC_00418, BRYFOR_02965, CLONEX_02877, EUBREC_1687, EUBELI_01022, Cbac1_010100026814)
- hisY (Histidine ABC transporter, permease protein): 10 of 14 genomes (DORFOR_00661, DORLON_00747, CLOSCI_00783, RUMGNA_00303, CLOBOL_01669, RUMLAC_01338, CLONEX_03078, EUBREC_2004, BLAHAN_01244, Cbac1_010100022447)
- hisB (Imidazoleglycerol-phosphate dehydratase (EC 4.2.1.19)): 10 of 14 genomes (DORFOR_01583, DORLON_00478, CLOSCI_00470, RUMGNA_02470, CLOBOL_03936, RUMLAC_00419, CLONEX_02876, EUBREC_1688, EUBELI_01021, Cbac1_010100026819)
- hisIE (Phosphoribosyl-AMP cyclohydrolase (EC 3.5.4.19) / Phosphoribosyl-ATP pyrophosphatase (EC 3.6.1.31)): 8 of 14 genomes (DORFOR_01582, DORLON_00479, CLOSCI_00471, RUMGNA_02469, CLOBOL_03934, RUMLAC_00420, CLONEX_02875, EUBREC_1689)
- hisA (Phosphoribosylformimino-5-aminoimidazole carboxamide ribotide isomerase (EC 5.3.1.16)): 3 of 14 genomes (CLOBOL_03935, EUBELI_01020, Cbac1_010100026829)
